Relations of Homo sapiens TYMP in Comparative Toxicogenomics Database, through Pathway Commons
This database curates links between chemicals and genes. Its gene-to-gene pairs are inferred by rule, often only because both genes are linked to the same chemical, so the cited papers may not show a direct effect.

TYMP catalyses a step that follows the step catalysed by CSF1 [PMID 8193360, 11103787]; EDN1 [PMID 10100047, 11103787]; IGF1 [PMID 1332906, 11103787].
TYMP changes the state of BCL2 [PMID 15907805]; CASP3 [PMID 12565868, 14727531, 15492279]; CASP8 [PMID 15492279]; CXCL8 [PMID 11103787]; MAPK1 [PMID 15907805]; MAPK3 [PMID 15907805]; PARP1 [PMID 15492279, 15907805]; PTK2 [PMID 12565868, 14727531].
TYMP controls consumption of doxifluridine [PMID 21804305]; thymidine [PMID 718961, 1590793, 7028324, 7284378, 9693094, 11103787].
TYMP controls expression of FASLG [PMID 15907805]; HIF1A [PMID 15841086]; HMOX1 [PMID 11103787, 15841086]; IFNA1; MMP1 [PMID 11103787].
TYMP controls production of 2-Deoxy-D-ribose 1-phosphate [PMID 11103787]; thymine [PMID 718961, 1590793, 7028324, 7284378, 9693094, 11103787].
TYMP has its expression controlled by IFNA1; IFNA13; IFNB1; IFNG; IL1B; MAP2K6; TNF [PMID 14573775].
TYMP has its state changed by ABCC1 [PMID 12018890, 23052202, 26598702]; AQP9 [PMID 15336539, 16968895, 19100828, 23563754, 25953102, 26598702]; CSF3 [PMID 22940758, 26598702]; SLC2A1 [PMID 17064664, 26598702].
TYMP is affected by 4'-epidoxorubicin [PMID 15150550]; 4,4'-sulfonyldiphenol [PMID 34186270]; 5-fluorouracil [PMID 16568373, 21444628]; Arsenic Trioxide [PMID 26598702]; Aurothioglucose [PMID 15990992]; Docetaxel [PMID 15150550]; Lasiocarpine [PMID 30465738]; N(alpha)-methyl-L-tryptophan [PMID 31054353]; N-acetyl-L-cysteine [PMID 11103787]; N-benzyloxycarbonyl-L-leucyl-L-leucyl-L-leucinal [PMID 21444628, 30796972]; S-(1,2-dichlorovinyl)-L-cysteine [PMID 35811015]; SB 203580 [PMID 30796972]; Salinomycin [PMID 30796972]; Selenium [PMID 19244175]; Silver [PMID 26014281]; U0126 [PMID 21444628]; Vitamin E [PMID 19244175]; acetylleucyl-leucyl-norleucinal [PMID 21444628, 30796972]; acetylsalicylic acid [PMID 14573775, 15456535]; actinomycin D [PMID 15937643, 30796972]; benzo[a]pyrene [PMID 27901495, 33278487]; bisphenol A [PMID 20678512, 30903817, 33221593, 34186270]; calcitriol [PMID 21592394]; chromium(6+) [PMID 28596144]; cisplatin [PMID 16568373, 21444628, 27392435].
TYMP is affected by curcumin [PMID 21493726]; cycloheximide [PMID 30796972]; cyclophosphamide [PMID 15150550]; cyclosporin A [PMID 20106945]; dexamethasone [PMID 15990992]; doxifluridine [PMID 17988526, 18630517]; doxorubicin [PMID 15150550]; formaldehyde [PMID 18045764, 23649840]; gossypol [PMID 19825521]; iron dichloride [PMID 35984750]; ivermectin [PMID 32959892]; lipopolysaccharide [PMID 35811015]; mitomycin C [PMID 16568373]; nickel atom [PMID 25583101]; nickel sulfate [PMID 18832182]; obeticholic acid [PMID 27939613]; ozone [PMID 35430440]; paclitaxel [PMID 15492279, 18630517]; paracetamol [PMID 21420995]; phorbol 13-acetate 12-myristate [PMID 14573775]; silicon dioxide [PMID 25351596]; sodium dodecyl sulfate [PMID 31734321]; stavudine [PMID 16457948]; sulfasalazine [PMID 15269287]; tanespimycin [PMID 30796972].
TYMP is affected by temozolomide [PMID 31758290]; testosterone [PMID 21592394, 33359661]; thymine [PMID 11103787]; triclosan [PMID 30510588]; valproic acid [PMID 29154799]; zalcitabine [PMID 16457948]; zidovudine [PMID 16457948]; zoledronic acid [PMID 19825521].